Organism: Rattus norvegicus
Source: CORUM
Purification: coimmunoprecipitation; cosedimentation through density gradients; pull down
Reference: PMID 19478094

Subunits (8):
- Cd2ap (CD2-associated protein): CD2-associated protein
- Cgn (cingulin): Cingulin
- F11r (F11 receptor): Junctional adhesion molecule A
- Kirrel1 (kirre like nephrin family adhesion molecule 1): Kin of IRRE-like protein 1
- Nphs1 (NPHS1 adhesion molecule, nephrin): Nephrin
- Nphs2 (NPHS2 stomatin family member, podocin): Podocin
- Ocln (occludin): Occludin
- Tjp1 (tight junction protein 1): Tight junction protein ZO-1

Complex: Slit diaphragms complex
Functions: slit diaphragm assembly
